ZC3HC1 (Homo sapiens): relations recorded in Comparative Toxicogenomics Database
Gene-to-gene relations here were derived automatically, often by joining two papers through a shared chemical. They need not mean that one gene acts on the other.

ZC3HC1 has its state changed by OGA.
ZC3HC1 is affected by 2,4,6-tribromophenol [PMID 31675489]; 2,4-dibromophenyl 2,4,6-tribromophenyl ether [PMID 31675489]; 3,3',5,5'-tetrabromobisphenol A [PMID 31675489]; FR900359 [PMID 37730182]; N(alpha)-methyl-L-tryptophan [PMID 31054353]; acrolein [PMID 32699268]; alpha-pinene [PMID 32699268]; atrazine [PMID 22378314]; benzo[a]pyrene [PMID 22316170, 27901495]; bisphenol A [PMID 31601247, 31675489]; caffeine [PMID 35688186]; coumarin [PMID 35688186]; cylindrospermopsin [PMID 24921660]; decabromodiphenyl ether [PMID 31675489]; doxorubicin [PMID 29803840]; enzyme inhibitor [PMID 23301498]; gallic acid [PMID 34408198]; ivermectin [PMID 32959892]; ozone [PMID 32699268]; paracetamol [PMID 21420995]; quercetin [PMID 35688186]; sunitinib [PMID 31533062]; volatile organic compound [PMID 32699268].